EC 2.1.1.35: tRNA (uracil54-C5)-methyltransferase (BRENDA) (part 2 of 2)
Reaction: S-adenosyl-L-methionine + uracil54 in tRNA = S-adenosyl-L-homocysteine + 5-methyluracil54 in tRNA
Application in Escherichia coli: molecular biology (enzyme is used for detecting tRNA-like moieties in viral RNA) [Greenberg 1979]
Names used in Escherichia coli: TrmA [Urbonavicius 2007, Alian 2008]; tRNA(m5U54)methyltransferase [Urbonavicius 2007]; tRNA(uracil-5-)methyltransferase [Urbonavicius 2007]; 5-methyluridine 54 tRNA methyltransferase [Alian 2008]; m5U 54 tRNA methyltransferase [Alian 2008]; m5U 54 tRNA MTase [Alian 2008]; m5U methyltransferase [Alian 2008]; RUMT [Alian 2008]
Specific activity (µmol/min/mg) in Escherichia coli: 0.00165 [Kealey 1994b]

Protein in Saccharomyces cerevisiae: studied in [Björk 1969, Svensson 1969]; several strains [Nordlund 2000, Johansson 2002]
Natural substrates and products in Saccharomyces cerevisiae: S-adenosyl-L-methionine + uridine54 in tRNA -> S-adenosyl-L-homocysteine + 5-methyluridine54 in tRNA (product: enzyme is responsible for the formation of 5-methyluridine at position 54 in tRNA) [Nordlund 2000]; S-adenosyl-L-methionine + uridine54 in tRNA -> S-adenosyl-L-homocysteine + 5-methyluridine54 in tRNA (role per se in tRNA maturation, stabilization of tRNA, early event in tRNA maturation: intron-containing pre-tRNAs contain m5U) [Johansson 2002]
Substrates and products in Saccharomyces cerevisiae: S-adenosyl-L-methionine + uridine54 in tRNA -> S-adenosyl-L-homocysteine + 5-methyluridine54 in tRNA (methyl group acceptor: methyl-deficient tRNA from E. coli) [Björk 1969]; 3 isoenzymes with different substrate specificities, also some activity with rRNA from E. coli, may be due to a contamination [Svensson 1969]; S-adenosyl-L-methionine + uridine54 in tRNA -> S-adenosyl-L-homocysteine + 5-methyluridine54 in tRNA (tRNAs from wheat germ are the best substrates; product: thymine is 5-methyluracil, methylation to different extents and at different positions of tRNA by 3 or 4 isoforms) [Svensson 1969]; S-adenosyl-L-methionine + uridine54 in tRNA -> S-adenosyl-L-homocysteine + 5-methyluridine54 in tRNA (methyl group acceptor: methyl-deficient tRNA from E. coli W6; product: thymine is 5-methyluracil, methylation to different extents and at different positions of tRNA by 3 or 4 isoforms) [Svensson 1969]; S-adenosyl-L-methionine + uridine54 in tRNA -> S-adenosyl-L-homocysteine + 5-methyluridine54 in tRNA (methyl group acceptor: wheat germ tRNA; product: thymine is 5-methyluracil, methylation to different extents and at different positions of tRNA by 3 or 4 isoforms) [Svensson 1969]; S-adenosyl-L-methionine + uridine54 in tRNA -> S-adenosyl-L-homocysteine + 5-methyluridine54 in tRNA (methyl group acceptor: yeast tRNA; product: nearly all tRNAs contain m5U54, initiators excluded) [Nordlund 2000]; S-adenosyl-L-methionine + uridine54 in tRNA -> S-adenosyl-L-homocysteine + 5-methyluridine54 in tRNA (methyl group acceptor: m5U-deficient tRNA from E. coli GB1-5-39; product: nearly all tRNAs contain m5U54, initiators excluded) [Nordlund 2000]; absence of TRM2 gene encoding enzyme in strains with mutant forms of tRNASerCGA decreases the stability of tRNASerCGA and induces lethality [Johansson 2002]; S-adenosyl-L-methionine + uridine54 in tRNA -> S-adenosyl-L-homocysteine + 5-methyluridine54 in tRNA (methylation of U54; product: nearly all tRNAs contain m5U54, initiators excluded) [Johansson 2002]
Cofactors in Saccharomyces cerevisiae: S-adenosyl-L-methionine [Björk 1969, Svensson 1969, Nordlund 2000, Johansson 2002]
Metals and ions in Saccharomyces cerevisiae: no divalent cations required, not activated by Mg2+ and Mn2+ [Björk 1969]
Activators (+) in Saccharomyces cerevisiae: 2-mercaptoethanol (activates) [Svensson 1969]; glutathione (greatly activates at 5 mM) [Svensson 1969]
Inhibitors (-) in Saccharomyces cerevisiae: Mg2+ (inhibits at low concentrations) [Björk 1969]; Mn2+ (inhibits at low concentrations) [Björk 1969]; NH4+ (at 0.1 M, 50% inhibition) [Björk 1969]
KM in Saccharomyces cerevisiae: 0.006 mM for S-adenosyl-L-methionine [Svensson 1969]
Localisation in Saccharomyces cerevisiae: nucleus (the m5U modification is found in unspliced tRNAs, suggesting that enzyme action is within the nucleus) [Nordlund 2000]
Variants in Saccharomyces cerevisiae: C521A (mutant without methyltransferase activity, putative nucleophilic Cys-521 may be involved in Cys-U54 bond formation) [Johansson 2002]; G428D (mutant without methyltransferase activity, G-428 is located at the presumed S-adenosyl-L-methionine binding site) [Johansson 2002]
pH optimum in Saccharomyces cerevisiae: 7.5-8.5 (Tris-HCl buffer) [Svensson 1969]
Temperature optimum in Saccharomyces cerevisiae: 30 °C (assay at) [Björk 1969]; 37 °C (assay at) [Nordlund 2000]
Stability in Saccharomyces cerevisiae: freezing without antifreeze agents inactivates, 30% ethylene glycol at -20°C stabilizes, dialysis inactivates, best pH used for dialysis is 6.5 [Björk 1969]
Organic solvents in Saccharomyces cerevisiae: Ethylene glycol (30%, stabilizes at -20°C) [Björk 1969]
Cloning in Saccharomyces cerevisiae: cloning and sequencing of the TRM2 gene encoding enzyme, gene is previously identified as RNC1/NUD1 gene, but does not encode the yNucR endo-exonuclease, TRM2 gene is not essential for cell viability and contains alternative translational start sites, glutathione S-transferase tagged recombinant, Trm2p, is expressed in Escherichia coli [Nordlund 2000]; enzyme is encoded by the nonessential TRM2 gene [Johansson 2002]
Purification in Saccharomyces cerevisiae: may be 3 isoenzymes [Björk 1969, Svensson 1969]; partial purification, hydroxylapatite chromatography [Svensson 1969]; purification of glutathione S-transferase tagged recombinant, Trm2p, expressed in Escherichia coli BL21 [Nordlund 2000]

Protein in Pyrococcus abyssi: genes PAB0719 and PAB0760 [Urbonavicius 2008]; PYRAB10780 (Q9UZR7) [Walbott 2008]; the genome of the hyperthermophilic archaeon Pyrococcus abyssi contains two open reading frames, PAB0719 and PAB0760,which are shownby comparative phylogenetic analyses to belong to the COG2265 m5U methyltransferases [Auxilien 2011]
Natural substrates and products in Pyrococcus abyssi: S-adenosyl-L-methionine + tRNA containing uridine at position 54 -> S-adenosyl-L-homocysteine + tRNA containing ribothymidine at position 54 [Urbonavicius 2008, Walbott 2008]; the enzyme emerged through an ancient horizontal transfer of an RNA (uracil, C5)-methyltransferase-like gene from bacteria to archaea [Walbott 2008]
Substrates and products in Pyrococcus abyssi: S-adenosyl-L-methionine + tRNA containing uridine at position 54 -> S-adenosyl-L-homocysteine + tRNA containing ribothymidine at position 54 (PAB0719 enzyme or PabTrmU54 displays an identical specificity to eucaryontal homologue TrmA, as it catalyses the in vitro formation of m5U-54 in tRNA) [Urbonavicius 2008]; structure-function analysis using mini-tRNA stem-loop, overview [Walbott 2008]; S-adenosyl-L-methionine + tRNA containing uridine at position 54 -> S-adenosyl-L-homocysteine + tRNA containing ribothymidine at position 54 (the enzyme purified under aerobic conditions is specific for tRNA but not rRNA, and specifically modifies the U54 position in the T-C loop of yeast tRNAAsp. A tRNA lacking both the D and anticodon stem-loops is recognized by PabTrmU54; product: The adenine ring of S-adenosyl-L-homocysteine makes van der Waals and hydrophobic interactions with residues S300 and Y278. The sugar ring of S-adenosyl-L-homocysteine stacks on P342 whereas its two oxygen atoms form H-bonds with the carboxylate group of D299. The terminal carboxylate of the homocysteine moiety is hydrogen bonded to the hydroxyl group of T283 and the amide side chain of Q252) [Walbott 2008]; recombinant PAB0719 is shown to function like TrmA from Escherichia coli and catalyzes m5U formation at position 54 in Pyrococcus abyssi tRNAs [Auxilien 2011]
Cofactors in Pyrococcus abyssi: S-adenosyl-L-methionine (dependent on) [Urbonavicius 2008, Walbott 2008]; S-adenosyl-L-methionine [Auxilien 2011]
Metals and ions in Pyrococcus abyssi: Fe2+ (the enzyme contains an [Fe4S4] cluster, overview) [Urbonavicius 2008]; the enzyme might contain a [Fe4S4] cluster, overview [Walbott 2008]; Mg2+ (stimulating effect) [Auxilien 2011]
KM in Pyrococcus abyssi: kinetics [Urbonavicius 2008]
Subunits in Pyrococcus abyssi: the enzyme contains an N-terminal TRAM domain, structure-function analysis, overview [Walbott 2008]
pH optimum in Pyrococcus abyssi: 7.2 (assay at) [Walbott 2008]; 7.5 (assay at) [Auxilien 2011]
Temperature optimum in Pyrococcus abyssi: 50 °C (assay at) [Urbonavicius 2008, Walbott 2008]; 80 °C (kinetics of m5U formation by PAB0760 proceed faster at 80°C than at 50°C) [Auxilien 2011]
Crystal structure in Pyrococcus abyssi: native and selenomethionylated purified enzyme PabTrmU54 in complex with S-adenosyl-L-homocysteine, hanging-drop by vapor diffusion method, 0.001 ml of a mixture of protein and S-adenosyl-L-methionine in a 1:2 molar ratiomixed with 0.001 ml of 0.6 ml reservoir solution containing 15% PEG 8000, 0.05 M ammonium sulfate, 0.1 M sodium citrate, pH 5.6,18°C, few days, X-ray diffraction structure determination and analysi at 1.9 A resolution, molecular replacement, modelling [Walbott 2008]
Cloning in Pyrococcus abyssi: genes PAB0719 and PAB0760, DNA and amino acid sequence determination and analysis, detailed phylogenetic analysis, expression in Escherichia coli strain BL21(DE3) [Urbonavicius 2008]; expressed in Escherichia coli as a His-tagged fusion protein [Auxilien 2011]
Purification in Pyrococcus abyssi: native and selenomethionylated enzyme by nickel affinity chromatography [Walbott 2008]; using Ni-NTA chromatography [Auxilien 2011]
Names used in Pyrococcus abyssi: PAB0719 enzyme [Urbonavicius 2008]; PabTrmU54 [Urbonavicius 2008, Walbott 2008]; RumA [Urbonavicius 2008]; RumA-type tRNA(uracil-54, C5)-methyltransferase [Urbonavicius 2008]; S-adenosyl-L-methionine-dependent tRNA (uracil-54, C5)-methyltransferase [Walbott 2008]; tRNA (uracil-54, C5)-methyltransferase [Walbott 2008]; PAB0719 [Auxilien 2011]

Protein in Homo sapiens: TRMT2A (Q8IZ69) [Carter 2019]
Substrates and products in Homo sapiens: TRMT2A commonly targets U54 of cytosolic tRNAs [Carter 2019]; S-adenosyl-L-methionine + uracil54 in tRNA -> S-adenosyl-L-homocysteine + 5-methyluracil54 in tRNA [Carter 2019]
Inhibitors (-) in Homo sapiens: 5-fluorouracil (exposure to 5-fluorouracil leads to extensive irreversible TRMT2A-tRNA crosslinking in vivo) [Carter 2019]
Function in Homo sapiens: physiological function (TRMT2A is responsible for the majority of m5U present in human RNA, it commonly targets U54 of cytosolic tRNAs. In both HAP-1 and HEK-293 TRMT2A knockout cell lines, the majority of m5U signal present in total RNA from control cell lines is absent) [Carter 2019]
Source tissue in Homo sapiens: HAP-1 cell [Carter 2019]; HEK-293 cell [Carter 2019]
Application in Homo sapiens: analysis (genome-wide single-nucleotide resolution mapping method, Fluorouracil-Induced-Catalytic-Crosslinking-Sequencing (FICC-Seq), to identify the relevant enzymatic targets. FICC-Seq is a robust method for accurate and reliable detection of relevant enzymatic target sites) [Carter 2019]
Names used in Homo sapiens: TRMT2A [Carter 2019]

Protein in Escherichia coli MRE 600: MRE 600 [Greenberg 1980, Greenberg 1979]
Natural substrates and products in Escherichia coli MRE 600: S-adenosyl-L-methionine + uridine54 in tRNA -> S-adenosyl-L-homocysteine + 5-methyluridine54 in tRNA (tRNA modifying enzyme) [Greenberg 1980]
Substrates and products in Escherichia coli MRE 600: poor acceptors: tRNAs from spinach chloroplasts, Dictyostelium discoideum vegetative stage, Bacillus subtilis and Anacystis nidulans, unfractionated E. coli tRNA [Greenberg 1980]; S-adenosyl-L-methionine + uracil54 in wheat germ tRNA1-Gly -> S-adenosyl-L-homocysteine + 5-methyluracil54 in in wheat germ tRNA1-Gly [Greenberg 1980]; S-adenosyl-L-methionine + uridine54 in tRNA -> S-adenosyl-L-homocysteine + 5-methyluridine54 in tRNA (tRNAs from wheat germ are the best substrates; product: formation of 5-methyluridine) [Greenberg 1980]; S-adenosyl-L-methionine + uridine54 in tRNA -> S-adenosyl-L-homocysteine + 5-methyluridine54 in tRNA (methyl group acceptors: a variety of tRNA substrates including prokaryotic, eukaryotic, mitochondrial and chloroplastic tRNAs, wheat germ tRNA1Gly, bovine liver tRNAVal, Dictyostelium discoideum vegetative stage mitochondrial tRNA and rabbit liver tRNA, methylates E. coli tRNAs at a specific U residue 23 nucleotides from the 3 end; product: formation of 5-methyluridine) [Greenberg 1980]; S-adenosyl-L-methionine + uridine54 in tRNA -> S-adenosyl-L-homocysteine + 5-methyluridine54 in tRNA (high substrate specificity, methyl group acceptors: wheat germ tRNA1Gly, tRNA2Gly, E. coli tRNA1Ala; product: formation of 5-methyluridine) [Greenberg 1979]

Protein in Saccharomyces cerevisiae D84: studied in [Björk 1969, Svensson 1969]
Substrates and products in Saccharomyces cerevisiae D84: S-adenosyl-L-methionine + uridine54 in tRNA -> S-adenosyl-L-homocysteine + 5-methyluridine54 in tRNA (methyl group acceptor: methyl-deficient tRNA from E. coli) [Björk 1969]; 3 isoenzymes with different substrate specificities, also some activity with rRNA from E. coli, may be due to a contamination [Svensson 1969]; S-adenosyl-L-methionine + uridine54 in tRNA -> S-adenosyl-L-homocysteine + 5-methyluridine54 in tRNA (tRNAs from wheat germ are the best substrates; product: thymine is 5-methyluracil, methylation to different extents and at different positions of tRNA by 3 or 4 isoforms) [Svensson 1969]; S-adenosyl-L-methionine + uridine54 in tRNA -> S-adenosyl-L-homocysteine + 5-methyluridine54 in tRNA (methyl group acceptor: methyl-deficient tRNA from E. coli W6; product: thymine is 5-methyluracil, methylation to different extents and at different positions of tRNA by 3 or 4 isoforms) [Svensson 1969]; S-adenosyl-L-methionine + uridine54 in tRNA -> S-adenosyl-L-homocysteine + 5-methyluridine54 in tRNA (methyl group acceptor: wheat germ tRNA; product: thymine is 5-methyluracil, methylation to different extents and at different positions of tRNA by 3 or 4 isoforms) [Svensson 1969]

Protein in Escherichia coli SN01: studied in [Greenberg 1980]
Natural substrates and products in Escherichia coli SN01: S-adenosyl-L-methionine + uridine54 in tRNA -> S-adenosyl-L-homocysteine + 5-methyluridine54 in tRNA (tRNA modifying enzyme) [Greenberg 1980]
Substrates and products in Escherichia coli SN01: poor acceptors: tRNAs from spinach chloroplasts, Dictyostelium discoideum vegetative stage, Bacillus subtilis and Anacystis nidulans, unfractionated E. coli tRNA [Greenberg 1980]; S-adenosyl-L-methionine + uracil54 in wheat germ tRNA1-Gly -> S-adenosyl-L-homocysteine + 5-methyluracil54 in in wheat germ tRNA1-Gly [Greenberg 1980]; S-adenosyl-L-methionine + uridine54 in tRNA -> S-adenosyl-L-homocysteine + 5-methyluridine54 in tRNA (tRNAs from wheat germ are the best substrates; product: formation of 5-methyluridine) [Greenberg 1980]; S-adenosyl-L-methionine + uridine54 in tRNA -> S-adenosyl-L-homocysteine + 5-methyluridine54 in tRNA (methyl group acceptors: a variety of tRNA substrates including prokaryotic, eukaryotic, mitochondrial and chloroplastic tRNAs, wheat germ tRNA1Gly, bovine liver tRNAVal, Dictyostelium discoideum vegetative stage mitochondrial tRNA and rabbit liver tRNA, methylates E. coli tRNAs at a specific U residue 23 nucleotides from the 3 end; product: formation of 5-methyluridine) [Greenberg 1980]

Protein in Escherichia coli GB-1-5-39 / pTN102: studied in [Santi 1987, Kealey 1994b]
Natural substrates and products in Escherichia coli GB-1-5-39 / pTN102: S-adenosyl-L-methionine + uridine54 in tRNA -> S-adenosyl-L-homocysteine + 5-methyluridine54 in tRNA (tRNA modifying enzyme) [Santi 1987]
Substrates and products in Escherichia coli GB-1-5-39 / pTN102: enzyme also catalyzes an S-adenosyl-L-methionine-independent exchange reaction between [5-3H]-Urd-labeled substrate tRNA and protons of water at 1% of the normal methylation reaction rate, mechanism [Santi 1987]; S-adenosyl-L-methionine + uridine54 in tRNA -> S-adenosyl-L-homocysteine + 5-methyluridine54 in tRNA (5-methylation of U in the TPsiC-loop) [Santi 1987]; S-adenosyl-L-methionine + uridine54 in tRNA -> S-adenosyl-L-homocysteine + 5-methyluridine54 in tRNA (methyl group acceptor: m5U-deficient tRNA from E. coli GB1-5-39) [Santi 1987]; S-adenosyl-L-methionine + uridine54 in tRNA -> S-adenosyl-L-homocysteine + 5-methyluridine54 in tRNA methylates 5-carbon of U in position 54 of tRNA, product is ribothymidine, which is invariant in the TPsiC loop [Kealey 1994b]

Protein in Escherichia coli C600 / pTN106: studied in [Ny 1988]
Natural substrates and products in Escherichia coli C600 / pTN106: S-adenosyl-L-methionine + uridine54 in tRNA -> S-adenosyl-L-homocysteine + 5-methyluridine54 in tRNA (tRNA modifying enzyme) [Ny 1988]; S-adenosyl-L-methionine + uridine54 in tRNA -> S-adenosyl-L-homocysteine + 5-methyluridine54 in tRNA (involved in biosynthesis of all tRNA chains, association of enzyme to tRNA may be of regulatory significance) [Ny 1988]
Substrates and products in Escherichia coli C600 / pTN106: enzyme is present as 42 kDa native protein or as 48-57 kDa RNA-protein complex, RNA is not essential, but may increase enzyme activity [Ny 1988]; S-adenosyl-L-methionine + uridine54 in tRNA -> S-adenosyl-L-homocysteine + 5-methyluridine54 in tRNA (methyl group acceptor: m5U-deficient tRNA from E. coli GB1-5-39; product: formation of 5-methyluridine in position 54 of tRNA, in the TPsiC sequence in loop IV) [Ny 1988]; S-adenosyl-L-methionine + uridine54 in tRNA -> S-adenosyl-L-homocysteine + 5-methyluridine54 in tRNA (enzyme is normally tightly associated with the tRNA; product: formation of 5-methyluridine in position 54 of tRNA, in the TPsiC sequence in loop IV) [Ny 1988]

Protein in Escherichia coli GRB822: studied in [Sengupta 2000]
Natural substrates and products in Escherichia coli GRB822: S-adenosyl-L-methionine + uridine54 in tRNA -> S-adenosyl-L-homocysteine + 5-methyluridine54 in tRNA (tRNA modifying enzyme) [Sengupta 2000]
Substrates and products in Escherichia coli GRB822: S-adenosyl-L-methionine + uracil54 in unmodified yeast tRNA-Phe TPsiC-stem and loop heptadecamer -> S-adenosyl-L-homocysteine + 5-methyluracil54 in unmodified yeast tRNA-Phe TPsiC-stem and loop heptadecamer [Sengupta 2000]; S-adenosyl-L-methionine + uracil54 in yeast tRNA-Phe -> S-adenosyl-L-homocysteine + 5-methyluracil54 in yeast tRNA-Phe [Sengupta 2000]; S-adenosyl-L-methionine + uridine54 in tRNA -> S-adenosyl-L-homocysteine + 5-methyluridine54 in tRNA (methyl group acceptors: methyl-deficient and T-deficient E. coli tRNA, enzyme recognizes and methylates TSL: a minimal unmodified yeast tRNAPhe TPsiC-stem and loop heptadecamer, composed of a 5 bp stem and seven-membered loop, recognition determinants are contained within the sequence, modification and secondary structure of TSL, enzyme is sensitive to conformational perturbations at or adjacent to the methylation site, positions 54 and 55; product: formation of 5-methyluridine in position 54 of tRNA, in the TPsiC sequence in loop IV) [Sengupta 2000]; S-adenosyl-L-methionine + uridine54 in tRNA -> S-adenosyl-L-homocysteine + 5-methyluridine54 in tRNA (methylates U54 in the TPsiC-loop of tRNA; product: formation of 5-methyluridine in position 54 of tRNA, in the TPsiC sequence in loop IV) [Sengupta 2000]

Protein in Salmonella enterica subsp. enterica serovar Typhimurium: studied in [Cimino 1981]
Substrates and products in Salmonella enterica subsp. enterica serovar Typhimurium: S-adenosyl-L-methionine + uridine54 in tRNA -> S-adenosyl-L-homocysteine + 5-methyluridine54 in tRNA [Cimino 1981]
Cofactors in Salmonella enterica subsp. enterica serovar Typhimurium: S-adenosyl-L-methionine [Cimino 1981]
Molecular weight in Salmonella enterica subsp. enterica serovar Typhimurium: 65000 Da (glycerol gradient centrifugation) [Cimino 1981]
Purification in Salmonella enterica subsp. enterica serovar Typhimurium: phosphocellulose chromatography [Cimino 1981]

Protein in Escherichia coli 1100: studied in [Gustafsson 1993]
Natural substrates and products in Escherichia coli 1100: S-adenosyl-L-methionine + uridine54 in tRNA -> S-adenosyl-L-homocysteine + 5-methyluridine54 in tRNA (in vivo present both as 42 kDa polypeptide and as covalent TrmA/RNA complex, to equal amounts, both with methylating activity, in vivo the m5U54 modification confers a small selective growth advantage, two different catalytic activities: synthesis of m5U54 and an unknown essential function, may be associated with binding RNA, either during a maturation process of the rRNA and/or tRNA or as a regulatory device during the assembly and maturation of the translational apparatus such as an RNA chaperone) [Gustafsson 1993]
Substrates and products in Escherichia coli 1100: enzyme is present as 42 kDa native protein or as 2 different covalent TrmA/RNA complexes, with TrmA as a 54 kDa and a 62 kDa polypeptide, respectively, RNA is a subset of undermodified tRNA species as well as the 3’ terminus of 16S rRNA, RNA does not affect enzyme activity [Gustafsson 1993]; S-adenosyl-L-methionine + uridine54 in tRNA -> S-adenosyl-L-homocysteine + 5-methyluridine54 in tRNA (enzyme transfers methyl group to uridine in position 54 of the TPsi-loop of all E. coli tRNA species, requires the TPsi-arm and, most specifically, the bases U54-U55-C56-Pu57-A58 for tRNA recognition; product: formation of 5-methyluridine) [Gustafsson 1993]; S-adenosyl-L-methionine + uridine54 in tRNA -> S-adenosyl-L-homocysteine + 5-methyluridine54 in tRNA (methyl group acceptor: tRNA from E. coli; product: formation of 5-methyluridine) [Gustafsson 1993]

Protein in Escherichia coli K12MO7: studied in [Shugart 1978]
Natural substrates and products in Escherichia coli K12MO7: S-adenosyl-L-methionine + uridine54 in tRNA -> S-adenosyl-L-homocysteine + 5-methyluridine54 in tRNA (specific reaction in maturation of tRNA; product: ribothymidine is the most common methylated nucleoside found in tRNA, it occurs in all tRNAs of the organism) [Shugart 1978]
Substrates and products in Escherichia coli K12MO7: S-adenosyl-L-methionine + uracil54 in methyl deficient tRNA -> ? [Shugart 1978]; S-adenosyl-L-methionine + uridine54 in tRNA -> S-adenosyl-L-homocysteine + 5-methyluridine54 in tRNA (methyl group acceptor: methyl-deficient tRNA from E. coli; product: one ribothymidine per tRNA molecule, always at the 23rd nucleotide from the 3 end) [Shugart 1978]; S-adenosyl-L-methionine + uridine54 in tRNA -> S-adenosyl-L-homocysteine + 5-methyluridine54 in tRNA (tRNA and S-adenosyl-L-methionine have separate and independent binding sites; product: one ribothymidine per tRNA molecule, always at the 23rd nucleotide from the 3 end) [Shugart 1978]

Protein in Bacillus cereus / Bacillus subtilis / Enterococcus faecalis: studied in [Greenberg 1979]
Substrates and products in Bacillus cereus / Bacillus subtilis / Enterococcus faecalis: tetrahydrofolate derivatives as methyl group donor in the formation of 5-methyluridine [Greenberg 1979]

References:
[Björk 1969] Björk, G.R.; Svensson, I. Studies on microbial RNA. Fractionation of tRNA methylases from Saccharomyces cerevisiae (1969), Eur. J. Biochem., 9, 207-215.
[Cimino 1981] Cimino, F.; Traboni, C.; Colonna, A.; Izzo, P.; Salvatore, F. Purification and properties of several transfer RNA methyltransferases from S. typhimurium (1981), Mol. Cell. Biochem., 36, 95-104.
[Svensson 1969] Svensson, I.; Björk, G.R.; Lundahl, P. Studies on microbial RNA. Properties of tRNA methylases from Saccharomyces cerevisiae (1969), Eur. J. Biochem., 9, 216-221.
[Greenberg 1980] Greenberg, R.; Dudock, B. Isolation and characterization of m5U-methyltransferase from Escherichia coli (1980), J. Biol. Chem., 255, 8296-8302.
[Greenberg 1979] Greenberg, R.; Dudock, B. Bacterial tRNA methyltransferases (1979), Methods Enzymol., 59, 190-203.
[Gustafsson 1993] Gustafsson, C.; Björk, G.R. The tRNA-(m5U54)-methyltransferase of Escherichia coli is present in two forms in vivo, one of which is present as bound to tRNA and to a 3-end fragment of 16S rRNA (1993), J. Biol. Chem., 268, 1326-1331.
[Shugart 1978] Shugart, L. Kinetic studies of Escherichia coli transfer RNA (uracil-5-)-methyltransferase (1978), Biochemistry, 17, 1068-1072.
[Santi 1987] Santi, D.V.; Hardy, L.W. Catalytic mechanism and inhibition of tRNA (uracil-5-)methyltransferase: Evidence for covalent catalysis (1987), Biochemistry, 26, 8599-8606.
[Ny 1988] Ny, T.; Lindström, P.H.R.; Hagervall, T.G.; Björk, G.R. Purification of transfer RNA (m5U54)-methyltransferase from Escherichia coli. Association with RNA (1988), Eur. J. Biochem., 177, 467-475.
[Kealey 1994b] Kealey, J.T.; Santi, D.V. High-level expression and rapid purification of tRNA (m5U54)-methyltransferase (1994), Protein Expr. Purif., 5, 149-152.
[Sengupta 2000] Sengupta, R.; Vainauskas, S.; Yarian, C.; Sochacka, E.; Malkiewicz, A.; Guenther, R.H.; Koshlap, K.M.; Agris, P.F. Modified constructs of the tRNA TPsiC domain to probe substrate conformational requirements of m1A58 and m5U54 tRNA methyltransferases (2000), Nucleic Acids Res., 28, 1374-1380.
[Nordlund 2000] Nordlund, M.E.; Johansson, J.O.M.; von Pawel-Rammingen, U.; Byström, A.S. Identification of the TRM2 gene encoding the tRNA(m5U54)methyltransferase of Saccharomyces cerevisiae (2000), RNA, 6, 844-860.
[Johansson 2002] Johansson, M.J.O.; Bystr๖m, A.S. Dual function of the tRNA(m5U54)methyltransferase in tRNA maturation (2002), RNA, 8, 324-335.
[Urbonavicius 2007] Urbonavicius, J.; Jaeger, G.; Bjoerk, G.R. Amino acid residues of the Escherichia coli tRNA(m5U54)methyltransferase (TrmA) critical for stability, covalent binding of tRNA and enzymatic activity (2007), Nucleic Acids Res., 35, 3297-3305.
[Alian 2008] Alian, A.; Lee, T.T.; Griner, S.L.; Stroud, R.M.; Finer-Moore, J. Structure of a TrmA-RNA complex: A consensus RNA fold contributes to substrate selectivity and catalysis in m5U methyltransferases (2008), Proc. Natl. Acad. Sci. USA, 105, 6876-6881.
[Urbonavicius 2008] Urbonavicius, J.; Auxilien, S.; Walbott, H.; Trachana, K.; Golinelli-Pimpaneau, B.; Brochier-Armanet, C.; Grosjean, H. Acquisition of a bacterial RumA-type tRNA(uracil-54, C5)-methyltransferase by Archaea through an ancient horizontal gene transfer (2008), Mol. Microbiol., 67, 323-335.
[Walbott 2008] Walbott, H.; Leulliot, N.; Grosjean, H.; Golinelli-Pimpaneau, B. The crystal structure of Pyrococcus abyssi tRNA (uracil-54, C5)-methyltransferase provides insights into its tRNA specificity (2008), Nucleic Acids Res., 36, 4929-4940.
[Auxilien 2011] Auxilien, S.; Rasmussen, A.; Rose, S.; Brochier-Armanet, C.; Husson, C.; Fourmy, D.; Grosjean, H.; Douthwaite, S. Specificity shifts in the rRNA and tRNA nucleotide targets of archaeal and bacterial m5U methyltransferases (2011), RNA, 17, 45-53.
[Carter 2019] Carter, J.M.; Emmett, W.; Rdl Mozos, I.; Kotter, A.; Helm, M.; Ule, J.; Hussain, S. FICC-Seq A method for enzyme-specified profiling of methyl-5-uridine in cellular RNA (2019), Nucleic Acids Res., 47, e113 .